L-tryptophan biosynthesis in Bordetella petrii (strain ATCC BAA-461 / DSM 12804 / CCUG 43448 / CIP 107267 / Se-1111R)

Class: Amino-acid biosynthesis

Sub-pathway: L-tryptophan from chorismate
Step 2 of 5: Anthranilate phosphoribosyltransferase, gene trpD (Bpet0318), UniProt A9HY12, EC 2.4.2.18
  N-(5-phospho-beta-D-ribosyl)anthranilate + diphosphate = 5-phospho-alpha-D-ribose 1-diphosphate + anthranilate [RHEA:11768]
  Cofactors: Mg(2+)
  Evidence for the pathway: by sequence model
Step 3 of 5: N-(5'-phosphoribosyl)anthranilate isomerase, gene trpF (Bpet2842), UniProt A9IRJ9, EC 5.3.1.24
  N-(5-phospho-beta-D-ribosyl)anthranilate = 1-(2-carboxyphenylamino)-1-deoxy-D-ribulose 5-phosphate [RHEA:21540]
  Evidence for the pathway: by sequence model
Step 4 of 5: Indole-3-glycerol phosphate synthase, gene trpC (Bpet0317), UniProt A9HY11, EC 4.1.1.48
  1-(2-carboxyphenylamino)-1-deoxy-D-ribulose 5-phosphate + H(+) = (1S,2R)-1-C-(indol-3-yl)glycerol 3-phosphate + CO2 + H2O [RHEA:23476]
  Evidence for the pathway: by sequence model
Step 5 of 5: Tryptophan synthase beta chain, gene trpB (Bpet1737), UniProt A9IIE0, EC 4.2.1.20
  (1S,2R)-1-C-(indol-3-yl)glycerol 3-phosphate + L-serine = D-glyceraldehyde 3-phosphate + L-tryptophan + H2O [RHEA:10532]
  Cofactors: pyridoxal 5'-phosphate
  Function: The beta subunit is responsible for the synthesis of L-tryptophan from indole and L-serine.
  Evidence for the pathway: by sequence model
